Smn1 (MGI:MGI:109257)
GO-CAM causal activity model. Organism: Mus musculus.

Annotated activities:
- Smn1 acts causally upstream of or within regulation of neuron projection development [PMID 24067532]
- Smn1 acts causally upstream of or within microtubule depolymerization [PMID 20176735]
- Smn1 acts causally upstream of or within axonogenesis [PMID 20176735]
- Smn1 acts causally upstream of or within positive regulation of RNA splicing [PMID 22037760]
- Smn1 has protein binding; input Copa [PMID 21300694]
Other statements:
- Smn1 (located in COPI-coated vesicle) [PMID 21300694]
- Smn1 (located in Cajal body) [PMID 24067532]
- Smn1 (located in Golgi apparatus (part of primary neuron (sensu Teleostei))) [PMID 21300694]
- Smn1 (located in cytoplasm) [PMID 21300694]
- Smn1 (located in growth cone (part of hippocampal neuron)) [PMID 21300694]
- Smn1 (located in growth cone (part of motor neuron)) [PMID 21300694]
- Smn1 (located in nucleus) [PMID 11181573]